# GPR55
Organism: Homo sapiens
Protein name: G protein-coupled receptor 55

Ligands in cell-cell communication lists:
Anandamide: listed by MEBOCOST, MetaLinksDB; metabolite receptor; metabolite activation; score 984
MG(0:0/20:4(5Z,8Z,11Z,14Z)/0:0): listed by MEBOCOST, MetaLinksDB; metabolite receptor; metabolite activation; metabolite binding; score 955
2-Arachidonyl Glycerol ether: listed by MetaLinksDB; metabolite activation
2AG (made or released through DAGLA): listed by CellChatDB v2; 2-AG signalling; non-protein signaling; PMID 20298715
2AG (made or released through DAGLB): listed by CellChatDB v2; 2-AG signalling; non-protein signaling; PMID 20298715
2arachidonoylglycerol (made or released through DAGLA): listed by CellPhoneDB v5; Signaling by Arachidonoylglycerol; ligand-receptor
2arachidonoylglycerol (made or released through DAGLB): listed by CellPhoneDB v5; Signaling by Arachidonoylglycerol; ligand-receptor
AGT (Angiotensinogen): listed by NicheNet v1; predicted
APLN (Apelin): listed by NicheNet v1; predicted
C5 (Complement C5): listed by NicheNet v1; predicted
CCL19 (C-C motif chemokine 19): listed by NicheNet v1; predicted
CCL20 (C-C motif chemokine 20): listed by NicheNet v1; predicted
CCL21 (C-C motif chemokine 21): listed by NicheNet v1; predicted
CCL25 (C-C motif chemokine 25): listed by NicheNet v1; predicted
CCL27 (C-C motif chemokine 27): listed by NicheNet v1; predicted
CCL28 (C-C motif chemokine 28): listed by NicheNet v1; predicted
CCL5 (C-C motif chemokine 5): listed by NicheNet v1; predicted
CLUL1 (Clusterin-like protein 1): listed by NicheNet v2
CORT (Cortistatin): listed by NicheNet v1; predicted
CXCL10 (C-X-C motif chemokine 10): listed by NicheNet v1; predicted
CXCL11 (C-X-C motif chemokine 11): listed by NicheNet v1; predicted
CXCL12 (Stromal cell-derived factor 1): listed by NicheNet v1; predicted
CXCL13 (C-X-C motif chemokine 13): listed by NicheNet v1; predicted
CXCL16 (C-X-C motif chemokine 16): listed by NicheNet v1; predicted
CXCL2 (C-X-C motif chemokine 2): listed by NicheNet v1; predicted
CXCL3 (C-X-C motif chemokine 3): listed by NicheNet v1; predicted
CXCL5 (C-X-C motif chemokine 5): listed by NicheNet v1; predicted
CXCL6 (C-X-C motif chemokine 6): listed by NicheNet v1; predicted
CXCL9 (C-X-C motif chemokine 9): listed by NicheNet v1; predicted
DAGLA (Diacylglycerol lipase-alpha): listed by OmniPath ligrecextra; PMID 20298715
DAGLB (Diacylglycerol lipase-beta): listed by OmniPath ligrecextra; PMID 20298715
GAL (Galanin peptides): listed by NicheNet v1; predicted
INSL5 (Insulin-like peptide INSL5): listed by NicheNet v1; predicted
LGALS3 (Galectin-3): listed by NicheNet v1; predicted
MANSC1 (MANSC domain-containing protein 1): listed by NicheNet v2
MSMB (Beta-microseminoprotein): listed by NicheNet v2
NPY (Pro-neuropeptide Y): listed by NicheNet v1; predicted
O-Arachidonoyl Ethanolamine: listed by MetaLinksDB; metabolite activation
Oleoylethanolamide: listed by MetaLinksDB; metabolite activation
PDYN (Proenkephalin-B): listed by NicheNet v1; predicted
PENK (Proenkephalin-A): listed by NicheNet v1; predicted
PF4 (Platelet factor 4): listed by NicheNet v1; predicted
PMCH (Pro-MCH): listed by NicheNet v1; predicted
PNOC (Prepronociceptin): listed by NicheNet v1; predicted
POMC (Pro-opiomelanocortin): listed by NicheNet v1; predicted
PPBP (Platelet basic protein): listed by NicheNet v1; predicted
PPY (Pancreatic polypeptide prohormone): listed by NicheNet v1; predicted
PYY (Peptide YY): listed by NicheNet v1; predicted
Palmitoylethanolamide: listed by MetaLinksDB; metabolite activation
RLN3 (Relaxin-3): listed by NicheNet v1; predicted
SAA1 (Serum amyloid A-1 protein): listed by NicheNet v1; predicted
SPAG11B (Sperm-associated antigen 11B): listed by NicheNet v2
SST (Somatostatin): listed by NicheNet v1; predicted